Reaction: H2O + D-2-Aminobutyric acid amide <-> NH3 + D-2-Aminobutyrate (SABIO-RK)

Ochrobactrum anthropi: D-stereospecific aminopeptidase (EC 3.4.11.19).
  D-2-Aminobutyric acid amide + H2O => D-2-Aminobutyrate + NH3; pH 8, 30 °C; Vmax 0.0096 katal g^-1, concentration(D-2-Aminobutyric acid amide) 0 to 0.1 M, Km(D-2-Aminobutyric acid amide) 0.0183 M